trans-o-hydroxybenzylidenepyruvate hydratase-aldolase
EC 4.1.2.45
Class: Lyases > Carbon-carbon lyases > Aldehyde-lyases
Systematic name: (3E)-4-(2-hydroxyphenyl)-2-oxobut-3-enoate hydro-lyase
Also called: 2'-hydroxybenzalpyruvate aldolase; NsaE; tHBPA hydratase-aldolase

[Reaction]
- (3E)-4-(2-hydroxyphenyl)-2-oxobut-3-enoate + H2O = salicylaldehyde + pyruvate

[Reactions in KEGG]
- Salicylaldehyde + Pyruvate <=> trans-o-Hydroxybenzylidenepyruvate + H2O (R05136)

[Substrates]
- (3E)-4-(2-hydroxyphenyl)-2-oxobut-3-enoate; H2O

[Products]
- salicylaldehyde; pyruvate

[Pathways]
- Naphthalene degradation (map00626)
- Metabolic pathways (map01100)
- Microbial metabolism in diverse environments (map01120)

[Comment]
- This enzyme is involved in naphthalene degradation. The enzyme catalyses a retro-aldol reaction in vitro, and it accepts a broad range of aldehydes and 4-substituted 2-oxobut-3-enoates as substrates [4].

[Orthologs]
- trans-o-hydroxybenzylidenepyruvate hydratase-aldolase (nahE, K14585)

[History]
- EC 4.1.2.45 created 2010, modified 2011

[References]
- Kuhm AE et al. Purification and properties of 2'-hydroxybenzalpyruvate aldolase from a bacterium that degrades naphthalenesulfonates. J Biol Chem 268:9484-9 (1993) PMID:8486638
- Keck A et al. Identification and functional analysis of the genes for naphthalenesulfonate catabolism by Sphingomonas xenophaga BN6. Microbiology 152:1929-40 (2006) PMID:16804169
- Eaton RW. Organization and evolution of naphthalene catabolic pathways: sequence of the DNA encoding 2-hydroxychromene-2-carboxylate isomerase and trans-o-hydroxybenzylidenepyruvate hydratase-aldolase from the NAH7 plasmid. J Bacteriol 176:7757-62 (1994) PMID:8002605
- Eaton RW. trans-o-Hydroxybenzylidenepyruvate hydratase-aldolase as a biocatalyst. Appl Environ Microbiol 66:2668-72 (2000) PMID:10831455
